A molecular map in Homo sapiens.

Steps:
1. DAXX:PARK7 {SOH@C106, active} [neuron] => DAXX [neuron] + PARK7 {SOH@C106, active} [neuron] (PMID 23766857, 22066468, 20014998, 15983381)
2. PARK7 {SOH@C106, active} [neuron] + MAP3K5 [neuron] => ASK1:PARK7 (PARK7 {SOH@C106, active}:MAP3K5) [neuron] (association; PMID 24392637)
3. DAXX [neuron] + MAP3K5 [neuron] => DAXX:ASK1 (MAP3K5 {active}:DAXX) [neuron] (association; PMID 23766857, 16636664, 22066468, 15983381)
4. DAXX:ASK1 (MAP3K5 {active}:DAXX) [neuron] activates extrinsic apoptotic signalling pathway [neuron] (PMID 23766857, 15983381)
5. extrinsic apoptotic signalling pathway [neuron] activates apoptosis [neuron] (PMID 23766857, 15983381)
6. NFKBIA {phosphorylated at S32, phosphorylated at S36, ubiquitinated} [neuron] => (degraded) (requires UPS [neuron]; PMID 16724054)
7. PARK7 {active} [neuron] => PARK7 {SOH@C106, active} [neuron] (requires ROS [neuron]; PMID 23766857)
8. ASK1:TRAF2:TRAF6 (MAP3K5 {phosphorylated at T838}:TRAF6:TRAF2) [neuron] => ASK1:TRAF2:TRAF6 (TRAF6:TRAF2:MAP3K5) [neuron] (catalysed by PPP5C [neuron]; PMID 18206122)
9. ASK1:TRAF2:TRAF6 (TRAF6:TRAF2:MAP3K5) [neuron] => ASK1:TRAF2:TRAF6 (MAP3K5 {phosphorylated at T838}:TRAF6:TRAF2) [neuron] (catalysed by ASK1:TRAF2:TRAF6 (TRAF6:TRAF2:MAP3K5) [neuron]; PMID 18206122)
10. MAP2K7 [neuron] => MAP2K7 {phosphorylated} [neuron] (catalysed by ASK1:TRAF2:TRAF6 (MAP3K5 {phosphorylated at T838}:TRAF6:TRAF2) [neuron], MAP3K7 {active} [neuron]; PMID 18206122)
11. MAP2K4 [neuron] => MAP2K4 {phosphorylated} [neuron] (catalysed by ASK1:TRAF2:TRAF6 (MAP3K5 {phosphorylated at T838}:TRAF6:TRAF2) [neuron], MAP3K7 {active} [neuron]; PMID 18206122)
12. MAPK9 [neuron] => MAPK9 {phosphorylated, active} [neuron] (catalysed by MAP2K4 {phosphorylated} [neuron], MAP2K7 {phosphorylated} [neuron]; PMID 18206122)
13. MAPK8 [neuron] => MAPK8 {phosphorylated at Y185, active} [neuron] (catalysed by MAP2K4 {phosphorylated} [neuron], MAP2K7 {phosphorylated} [neuron]; PMID 18206122)
14. MAPK10 [neuron] => MAPK10 {phosphorylated, active} [neuron] (catalysed by MAP2K4 {phosphorylated} [neuron], MAP2K7 {phosphorylated} [neuron]; PMID 18206122)
15. MAPK14 [neuron] => MAPK14 {phosphorylated at T180, phosphorylated at Y182, active} [neuron] (catalysed by MAP2K4 {phosphorylated} [neuron], MAP2K7 {phosphorylated} [neuron], MAP2K3 [neuron], MAP2K6 [neuron]; PMID 18206122)
16. regulation of NF-kappaB transcription factor activity [neuron] => PTGS2 [neuron] (several steps; possibly catalysed by MAPK9 {phosphorylated, active} [neuron], MAPK10 {phosphorylated, active} [neuron]; PMID 12702778, 14704277)
17. NFkappaB:IkappaB (NFKB1:RELA:NFKBIA {phosphorylated at S32, phosphorylated at S36}) [neuron] => NFkappaB:IkappaB (NFKB1:NFKBIA {phosphorylated at S32, phosphorylated at S36, ubiquitinated}:RELA) [neuron] (catalysed by BTRC [neuron]; PMID 10837071)
18. NFkappaB:IkappaB (NFKB1:NFKBIA {phosphorylated at S32, phosphorylated at S36, ubiquitinated}:RELA) [neuron] => NFkappaB (RELA:NFKB1) [neuron] + NFKBIA {phosphorylated at S32, phosphorylated at S36, ubiquitinated} [neuron] (dissociation; PMID 16724054)
19. NFkappaB (RELA:NFKB1) [neuron] activates regulation of NF-kappaB transcription factor activity [neuron] (PMID 16724054)
20. TRAF2 [neuron] activates TRAF2:TRAF6 [neuron] (PMID 16636664, 22539231)
21. GSTP1 {active} [neuron] + TRAF2 [neuron] => TRAF2:GSTP1 {active} [neuron] (association; PMID 16636664, 22539231)
22. MAP3K5 [neuron] + TRAF2:TRAF6 [neuron] => ASK1:TRAF2:TRAF6 (TRAF6:TRAF2:MAP3K5) [neuron] (association; PMID 18206122)
23. GSTP1 {active} [neuron] + MAPK8 [neuron] => JNK:GSTP1 (MAPK8:GSTP1 {active}) [neuron] (association; inhibited by ROS [neuron], MPP+ [neuron]; PMID 11279197, 21351850, 22539231, 10064598)
24. NFKB1 [neuron] + NFKBIA [neuron] + RELA [neuron] => NFkappaB:IkappaB (NFKB1:NFKBIA:RELA) [neuron] (PMID 10602459)
25. NFkappaB:IkappaB (NFKB1:NFKBIA:RELA) [neuron] => NFkappaB:IkappaB (NFKB1:RELA:NFKBIA {phosphorylated at S32, phosphorylated at S36}) [neuron] (catalysed by IKK complex (IKBKB {phosphorylated at S176, phosphorylated at S180}:IKBKG:CHUK) {active} [neuron]; PMID 10837071)
26. PINK1 [neuron] activates TRAF2:TRAF6 [neuron] (PMID 22643835)
27. PINK1 [neuron] activates MAP3K7 {active} [neuron] (PMID 22643835)
28. IKK complex (CHUK:IKBKG:IKBKB) [neuron] => IKK complex (IKBKB {phosphorylated at S176, phosphorylated at S180}:IKBKG:CHUK) {active} [neuron] (requires MAP3K7 {active} [neuron], ROS [neuron]; PMID 19629069, 10837071, 10878378)
29. IKBKG [neuron] + IKBKB [neuron] + CHUK [neuron] => IKK complex (CHUK:IKBKG:IKBKB) [neuron] (PMID 16724054)
30. TXN {active}:MAP3K5 [neuron] => TXN {oxidized} [neuron] + MAP3K5 [neuron] (dissociation; requires ROS [neuron]; PMID 18206122, 22066468, 17883330)
31. IL1 receptor complex (IRAK4:IL1B {active}:TRAF6:MYD88:IL1R1 {active}) {active} [neuron] activates MAP3K7 {active} [neuron] (PMID 22024597, 12242293)
32. TNFR1 complex (TNFRSF1A {active}:RIPK1:TRADD:TRAF2:TNF) {active} [neuron] activates MAP3K7 {active} [neuron] (PMID 22024597, 16724054)

Genes: TRAF2, GSTP1, PARK7, MAP3K5, IRAK4, IL1B, TRAF6, MYD88, IL1R1, TNFRSF1A, RIPK1, TRADD, TNF, TXN, NFKB1, NFKBIA, RELA, IKBKB, IKBKG, CHUK, DAXX, MAPK8, PINK1, BTRC, MAP2K4, PPP5C, MAP2K7, PTGS2, MAP2K6, MAPK10, MAPK14, MAPK9, MAP3K7, MAP2K3

Small molecules and drugs: MPP+, ROS

Outcomes and processes: apoptosis, extrinsic apoptotic signalling pathway, regulation of NF-kappaB transcription factor activity, UPS

Map: Inflammation signaling
Parkinson's Disease Map.
[-:-] Layer with negative z index: test is not supported by CellDesigner [-:-] Fill color of layer rectangles is not supported by CellDesigner [-:-] Fill color of layer rectangles is not supported by CellDesigner [-:-] Layer with negative z index: test is not supported by CellDesigner [-:-] Fill color of layer rectangles is not supported by CellDesigner [-:-] Fill color of layer rectangles is not supported by CellDesigner